One subsystem of OptFlux repository model Nmb_iTM560, a genome-scale metabolic model of an organism that the file does not name: 54 reactions and 20 genes.
The model file names no subsystems; reactions are grouped by the subsystem or pathway that their identifiers have in BiGG, VMH, KEGG or MetaCyc, so a group may be only a fragment of its pathway.

1. Adenylate kinase, EC 2.7.4.3
   AMP C10H12N5O7P + ATP C10H12N5O13P3 ⇌ 2 ADP C10H12N5O10P2  (cytosol)
   Genes: NMB0823

2. Adentylate kinase (GTP), EC 2.7.4.10, 2.7.4.4
   AMP C10H12N5O7P + GTP C10H12N5O14P3 ⇌ ADP C10H12N5O10P2 + GDP C10H12N5O11P2  (cytosol)
   Genes: NMB0823

3. ADPribose diphosphatase, EC 3.6.1.13
   ADPribose C15H21N5O14P2 + H2O → AMP C10H12N5O7P + 2 H+ + Alpha-D-Ribose 5-phosphate  (cytosol)
   Genes: NMB1064

4. Adenine phosphoribosyltransferase, EC 2.4.2.7, 2.4.2.8
   Adenine + 5-Phospho-alpha-D-ribose 1-diphosphate ⇌ AMP C10H12N5O7P + Diphosphate  (cytosol)
   Genes: NMB1662

5. ATP amine hydrolysis (spontaneous), EC 3.5.4.17, 3.5.4.18
   ATP C10H12N5O13P3 + H2O + H+ → ITP C10H11N4O14P3 + Ammonium  (cytosol)
   Genes: Sgene

6. Adentylate kinase (ITP)
   AMP C10H12N5O7P + ITP C10H11N4O14P3 ⇌ ADP C10H12N5O10P2 + IDP C10H11N4O11P2  (cytosol)
   Genes: NMB0823

7. Nucleoside-triphosphatase (ITP), EC 3.6.1, 3.6.1.5
   H2O + ITP C10H11N4O14P3 → H+ + IDP C10H11N4O11P2 + Phosphate  (cytosol)
   Genes: NMB0639

8. Nucleoside triphosphate pyrophosphorylase (itp), EC 3.6.1.-, 3.6.1.8, 3.6.1.9
   H2O + ITP C10H11N4O14P3 → H+ + IMP C10H11N4O8P + Diphosphate  (cytosol)
   Genes: NMB0639

9. 5'-nucleotidase (IMP), EC 3.1.3.5, 3.1.3.99
   H2O + IMP C10H11N4O8P → Inosine + Phosphate  (cytosol)
   Genes: NMB1484

10. Cytidylate kinase (dCMP), EC 2.7.4.13, 2.7.4.14, 2.7.4.25
   ATP C10H12N5O13P3 + DCMP C9H12N3O7P ⇌ ADP C10H12N5O10P2 + DCDP C9H12N3O10P2  (cytosol)
   Genes: NMB1300

11. Nucleoside-diphosphate kinase (ATP:dCDP), EC 2.7.4.6
   ATP C10H12N5O13P3 + DCDP C9H12N3O10P2 ⇌ ADP C10H12N5O10P2 + DCTP C9H12N3O13P3  (cytosol)
   Genes: NMB1307

12. DCTP deaminase, EC 3.5.4.13
   DCTP C9H12N3O13P3 + H2O + H+ → DUTP C9H11N2O14P3 + Ammonium  (cytosol)
   Genes: NMB0849

13. DUTP diphosphatase, EC 3.6.1.-, 3.6.1.23, 3.6.1.9
   DUTP C9H11N2O14P3 + H2O → DUMP C9H11N2O8P + H+ + Diphosphate  (cytosol)
   Genes: NMB0893

14. Thymidylate synthase, EC 2.1.1.45
   DUMP C9H11N2O8P + 5,10-Methylenetetrahydrofolate → 7,8-Dihydrofolate + DTMP C10H13N2O8P  (cytosol)
   Genes: NMB1709

15. DTMP kinase, EC 2.7.4.12, 2.7.4.13, 2.7.4.9
   ATP C10H12N5O13P3 + DTMP C10H13N2O8P ⇌ ADP C10H12N5O10P2 + DTDP C10H13N2O11P2  (cytosol)
   Genes: NMB0670

16. Nucleoside-diphosphate kinase (ATP:dTDP), EC 2.7.4.6
   ATP C10H12N5O13P3 + DTDP C10H13N2O11P2 ⇌ ADP C10H12N5O10P2 + DTTP C10H13N2O14P3  (cytosol)
   Genes: NMB1307

17. 5'-nucleotidase (dTMP), EC 3.1.3.35, 3.1.3.5, 3.1.3.89
   DTMP C10H13N2O8P + H2O → Phosphate + Thymidine C10H14N2O5  (cytosol)
   Genes: NMB1484

18. Uridylate kinase (dUMP), EC 2.7.4.13, 2.7.4.4, 2.7.4.9
   ATP C10H12N5O13P3 + DUMP C9H11N2O8P ⇌ ADP C10H12N5O10P2 + DUDP C9H11N2O11P2  (cytosol)
   Genes: NMB0670

19. Nucleoside-diphosphate kinase (ATP:dUDP), EC 2.7.4.6
   ATP C10H12N5O13P3 + DUDP C9H11N2O11P2 ⇌ ADP C10H12N5O10P2 + DUTP C9H11N2O14P3  (cytosol)
   Genes: NMB1307

20. Deoxyadenylate kinase, EC 2.7.4.11, 2.7.4.13, 2.7.4.3
   ATP C10H12N5O13P3 + DAMP C10H12N5O6P ⇌ ADP C10H12N5O10P2 + DADP C10H12N5O9P2  (cytosol)
   Genes: NMB0823

21. Nucleoside-diphosphate kinase (ATP:dADP), EC 2.7.4.6
   ATP C10H12N5O13P3 + DADP C10H12N5O9P2 ⇌ ADP C10H12N5O10P2 + DATP C10H12N5O12P3  (cytosol)
   Genes: NMB0089 or NMB1307

22. DATP amine hydrolysis (spontaneous)
   DATP C10H12N5O12P3 + H2O + H+ → DITP(4-) + Ammonium  (cytosol)
   Genes: Sgene

23. Nucleoside triphosphate pyrophosphorylase (ditp), EC 3.6.1.-, 3.6.1.66
   DITP(4-) + H2O → DIMP C10H12N4O7P + H+ + Diphosphate  (cytosol)
   Genes: NMB0639

24. Deoxyguanylate kinase (dGMP:ATP), EC 2.7.4.12, 2.7.4.13, 2.7.4.8
   ATP C10H12N5O13P3 + DGMP C10H12N5O7P ⇌ ADP C10H12N5O10P2 + DGDP C10H12N5O10P2  (cytosol)
   Genes: NMB1661

25. Nucleoside-diphosphate kinase (ATP:dGDP), EC 2.7.4.6
   ATP C10H12N5O13P3 + DGDP C10H12N5O10P2 ⇌ ADP C10H12N5O10P2 + DGTP C10H12N5O13P3  (cytosol)
   Genes: NMB0089 or NMB1307

26. GTP amine hydrolysis (spontaneous)
   GTP C10H12N5O14P3 + H2O + H+ → Ammonium + XTP  (cytosol)
   Genes: Sgene

27. Nucleoside triphosphate pyrophosphorylase (xtp), EC 3.6.1.-, 3.6.1.66
   H2O + XTP → H+ + Diphosphate + Xanthosine 5'-phosphate  (cytosol)
   Genes: NMB0639

28. 5'-nucleotidase (XMP), EC 3.1.3.5
   H2O + Xanthosine 5'-phosphate → Phosphate + Xanthosine  (cytosol)
   Genes: NMB1484

29. Guanine phosphoribosyltransferase, EC 2.4.2.22, 2.4.2.7, 2.4.2.8
   Guanine + 5-Phospho-alpha-D-ribose 1-diphosphate → GMP C10H12N5O8P + Diphosphate  (cytosol)
   Genes: NMB2047 or NMB1662

30. Guanylate kinase (GMP:ATP), EC 2.7.4.8
   ATP C10H12N5O13P3 + GMP C10H12N5O8P ⇌ ADP C10H12N5O10P2 + GDP C10H12N5O11P2  (cytosol)
   Genes: NMB1661

31. 5'-nucleotidase (GMP), EC 3.1.3.5
   GMP C10H12N5O8P + H2O → Guanosine + Phosphate  (cytosol)
   Genes: NMB1484

32. Hypoxanthine phosphoribosyltransferase (Hypoxanthine), EC 2.4.2.8
   Hypoxanthine + 5-Phospho-alpha-D-ribose 1-diphosphate → IMP C10H11N4O8P + Diphosphate  (cytosol)
   Genes: NMB2047

33. Nucleoside-diphosphate kinase (ATP:GDP), EC 2.7.4.6
   ATP C10H12N5O13P3 + GDP C10H12N5O11P2 ⇌ ADP C10H12N5O10P2 + GTP C10H12N5O14P3  (cytosol)
   Genes: NMB0089 or NMB1307

34. Nicotinate-nucleotide adenylyltransferase, EC 2.7.7.1, 2.7.7.18
   ATP C10H12N5O13P3 + H+ + Nicotinate D-ribonucleotide ⇌ Deamino-NAD+ + Diphosphate  (cytosol)
   Genes: NMB2024

35. 5'-nucleotidase (dCMP), EC 3.1.3.5, 3.1.3.89
   DCMP C9H12N3O7P + H2O → Deoxycytidine + Phosphate  (cytosol)
   Genes: NMB1484

36. 5'-nucleotidase (dAMP), EC 3.1.3.5, 3.1.3.89
   DAMP C10H12N5O6P + H2O → Deoxyadenosine + Phosphate  (cytosol)
   Genes: NMB1484

37. 5'-nucleotidase (AMP), EC 3.1.3.5
   AMP C10H12N5O7P + H2O → Adenosine + Phosphate  (cytosol)
   Genes: NMB1484

38. 5'-nucleotidase (dGMP), EC 3.1.3.5, 3.1.3.89
   DGMP C10H12N5O7P + H2O → Deoxyguanosine + Phosphate  (cytosol)
   Genes: NMB1484

39. Nucleoside-triphosphatase (GTP), EC 3.6.1.15, 3.6.1.5, 3.6.5.1
   GTP C10H12N5O14P3 + H2O → GDP C10H12N5O11P2 + H+ + Phosphate  (cytosol)
   Genes: NMB0639

40. Nucleoside triphosphate pyrophosphorylase (gtp), EC 3.6.1.-, 3.6.1.8, 3.6.1.9
   GTP C10H12N5O14P3 + H2O → GMP C10H12N5O8P + H+ + Diphosphate  (cytosol)
   Genes: NMB0639

41. Ribonucleoside-diphosphate reductase (ADP), EC 1.17.4.1
   ADP C10H12N5O10P2 + Reduced thioredoxin → DADP C10H12N5O9P2 + H2O + Oxidized thioredoxin  (cytosol)
   Genes: NMB1291 and NMB1288

42. Ribonucleoside-diphosphate reductase (GDP), EC 1.17.4.1
   GDP C10H12N5O11P2 + Reduced thioredoxin → DGDP C10H12N5O10P2 + H2O + Oxidized thioredoxin  (cytosol)
   Genes: NMB1291 and NMB1288

43. Uracil phosphoribosyltransferase, EC 2.4.2.9
   5-Phospho-alpha-D-ribose 1-diphosphate + Uracil → Diphosphate + UMP C9H11N2O9P  (cytosol)
   Genes: NMB0774

44. 5'-nucleotidase (UMP), EC 3.1.3.5
   H2O + UMP C9H11N2O9P → Phosphate + Uridine  (cytosol)
   Genes: NMB1484

45. UMP kinase, EC 2.7.4.14, 2.7.4.22, 2.7.4.4
   ATP C10H12N5O13P3 + UMP C9H11N2O9P ⇌ ADP C10H12N5O10P2 + UDP C9H11N2O12P2  (cytosol)
   Genes: NMB2103 or NMB1300

46. Nucleoside-diphosphate kinase (ATP:UDP), EC 2.7.4.6
   ATP C10H12N5O13P3 + UDP C9H11N2O12P2 ⇌ ADP C10H12N5O10P2 + UTP C9H11N2O15P3  (cytosol)
   Genes: NMB1307

47. Ribonucleoside-diphosphate reductase (UDP), EC 1.17.4.1
   Reduced thioredoxin + UDP C9H11N2O12P2 → DUDP C9H11N2O11P2 + H2O + Oxidized thioredoxin  (cytosol)
   Genes: NMB1291 and NMB1288

48. Xanthine phosphoribosyltransferase, EC 2.4.2.22, 2.4.2.8
   5-Phospho-alpha-D-ribose 1-diphosphate + Xanthine → Diphosphate + Xanthosine 5'-phosphate  (cytosol)
   Genes: NMB2047

49. Cytidylate kinase (CMP), EC 2.7.4.14, 2.7.4.25
   ATP C10H12N5O13P3 + CMP C9H12N3O8P ⇌ ADP C10H12N5O10P2 + CDP C9H12N3O11P2  (cytosol)
   Genes: NMB1300

50. Nucleoside-diphosphate kinase (ATP:CDP), EC 2.7.4.6
   ATP C10H12N5O13P3 + CDP C9H12N3O11P2 ⇌ ADP C10H12N5O10P2 + CTP C9H12N3O14P3  (cytosol)
   Genes: NMB1307

51. Nucleoside-triphosphatase (CTP), EC 3.6.1.15, 3.6.1.5
   CTP C9H12N3O14P3 + H2O → CDP C9H12N3O11P2 + H+ + Phosphate  (cytosol)
   Genes: NMB0639

52. Ribonucleoside-diphosphate reductase (CDP), EC 1.17.4.1
   CDP C9H12N3O11P2 + Reduced thioredoxin → DCDP C9H12N3O10P2 + H2O + Oxidized thioredoxin  (cytosol)
   Genes: NMB1291 and NMB1288

53. Nucleoside triphosphate pyrophosphorylase (ctp), EC 3.6.1.65, 3.6.1.8, 3.6.1.9
   CTP C9H12N3O14P3 + H2O → CMP C9H12N3O8P + H+ + Diphosphate  (cytosol)
   Genes: NMB0639

54. 5'-nucleotidase (CMP), EC 3.1.3.5, 3.1.3.91
   CMP C9H12N3O8P + H2O → Cytidine + Phosphate  (cytosol)
   Genes: NMB1484

Genes: NMB0823, NMB1064, NMB1662, Sgene, NMB1300, NMB0849, NMB1661, NMB0670, NMB0893, NMB2047, NMB0089, NMB1307, NMB2024, NMB1484, NMB0639, NMB1291, NMB1288, NMB1709, NMB2103, NMB0774

Subsystem: Nucleotide Salvage Pathway